Ppef1 (MGI:MGI:1097157)
GO-CAM causal activity model. Organism: Mus musculus.

Annotated activities:
- Ppef1 has protein serine/threonine phosphatase activity [sequence similarity: PMID 9215685]